Regulon: MtlR regulon
Species: Lactobacillus salivarius subsp. salivarius UCC118
Database: RegPrecise 3
Biological process: Mannitol utilization
Effector: HPr, phosphocarrier protein; MtlA, mannitol-specific enzyme IICB PTS component
Regulator family: BglG
Regulator locus tag: LSL_1628
Regulog: MtlR - Lactobacillaceae
Regulator type: Transcription factor
Regulation mode: activator
Size: 3 genes in 1 operons
Method: comparative genomics reconstruction; positions are relative to the first gene's start codon

Regulated operons:
- mtlA-mtlF-mtlD. Site: TTTGACACTGACAACTGTGCCAAA at -110 (score 6.9). Genes: mtlA (LSL_1620): PTS system, mannitol-specific IIB component (EC 2.7.1.69) / PTS system, mannitol-specific IIC component (EC 2.7.1.69); mtlF (LSL_1619): PTS system, mannitol-specific IIA component (EC 2.7.1.69); mtlD (LSL_1618): Mannitol-1-phosphate 5-dehydrogenase (EC 1.1.1.17).
